# Volicitin
KEGG compound C16345
Also called: N-(17-Hydroxylinolenoyl)-L-glutamine

Properties
* Formula: C23H38N2O5
* Exact mass: 422.2781
* Mol weight: 422.56

Pathways
* alpha-Linolenic acid metabolism (map00592)

Classification
* Lipids > FA  Fatty acyls > FA00 Other Fatty Acyls

Cross-references
* PubChem: 47205653
* ChEBI: 80462
* NIKKAJI: J1.492.965G
